Candidate Homo sapiens genes, from OCR of the figure and alias matching: TLR4, TRAF6, MYD88, IRAK1, IRAK4

Caption: Putative CA-mediated inhibitory pathway of inflammatory signaling events.
Paper: IRAK1/4-Targeted Anti-Inflammatory Action of Caffeic Acid. Woo Seok Yang, et al. Mediators Inflamm. 2013;2013:518183. PMC3863464, Figure 6
Pathway figure: Putative CA-mediated inhibitory pathway of inflammatory signaling events
